# cell division cycle-associated protein 4
KEGG ortholog K28486
Symbol: CDCA4

Functional classification
KEGG Orthology (KO) > Not Included in Pathway or Brite > Unclassified: genetic information processing > Transcription

Genes in model organisms
Homo sapiens (human): CDCA4
Mus musculus (house mouse): Cdca4
Rattus norvegicus (rat): Cdca4
Danio rerio (zebrafish): cdca4

Cross-references
GO: 0003713

References
Hayashi R et al. CDCA4 is an E2F transcription factor family-induced nuclear factor that regulates E2F-dependent transcriptional activation and cell proliferation. J Biol Chem 281:35633-48 (2006) PMID:16984923
